zic5 (ZFIN:ZDB-GENE-040622-1)
GO-CAM causal activity model. Organism: Danio rerio.

Annotated activities:
- zic5 acts causally upstream of or within cell proliferation in midbrain [PMID 17215296]
- zic5 acts causally upstream of or within midbrain development [PMID 17215296]
- zic5 acts causally upstream of or within neural tube formation [PMID 19470582]
- zic5 acts causally upstream of or within regulation of cell population proliferation [PMID 17215296]
- zic5 acts causally upstream of or within regulation of neurogenesis [PMID 22595676]